L-aspartyl-tRNAAsn (cpd27374) in ModelSEED biochemistry

formula C32H39N12O24P3R, charge -3; SMILES *OP(=O)([O-])OC[C@H]1O[C@@H](n2ccc(N)nc2=O)[C@H](O)[C@@H]1OP(=O)([O-])OC[C@H]1O[C@@H](n2ccc(N)nc2=O)[C@H](O)[C@@H]1OP(=O)([O-])OC[C@H]1O[C@@H](n2cnc3c(N)ncnc32)[C@H](OC(=O)[C@@H]([NH3+])CC(=O)[O-])[C@@H]1O

Synonyms: an L-aspartyl-[tRNAAsn]; asp-tRNA(asn)

MetaCyc L-aspartyl-tRNAAsn

Formed in:
- ATP + L-Aspartate + ASN-tRNAs <=> PPi + AMP + H+ + L-aspartyl-tRNAAsn (rxn26753, EC 6.1.1.-)
Consumed in:
- H2O + ATP + L-Glutamine + L-aspartyl-tRNAAsn <=> ADP + Phosphate + L-Glutamate + 2 H+ + Charged-ASN-tRNAs (rxn19013, EC 6.3.5.-, 6.3.5.6)
- ATP + L-aspartyl-tRNAAsn <=> ADP (rxn59066)